dre-miR-200a-3p
Danio rerio, miRTarBase

Content: experimentally tested microRNA to target interactions; genes are those of the organism named

Repressed targets with strong evidence (3):
- foxg1a (forkhead box G1a): Western blot; PMID 25937343
- lfng (LFNG O-fucosylpeptide 3-beta-N-acetylglucosaminyltransferase): GFP reporter assay (site cuuucuuuaaugucaguguua); PMID 18184563
- zeb1b (zinc finger E-box binding homeobox 1b): GFP reporter assay (site GCCUUUUUACCUGUCAGUAUUA); PMID 18184563
